Type: protein
Organism: Homo sapiens

Targets:
1. [this protein] increases the expression of ADM by transcriptional regulation. PMID 9480831
2. [this protein] increases the expression of CRABP2 by transcriptional regulation (indirect). PMID 17187826
3. [this protein] increases the expression of CRYAB by transcriptional regulation. PMID 21556774
4. [this protein] increases the expression of DCC by transcriptional regulation (indirect). PMID 19745029
5. [this protein] increases the expression of ECM1 by transcriptional regulation (indirect). PMID 17187826
6. [this protein] increases the expression of LNPEP by transcriptional regulation (indirect). PMID 15894523
7. [this protein] increases the expression of SULT1E1 by transcriptional regulation (indirect). PMID 17187826

Regulator: TFAP2A
Identifier: P05549
Protein name: Transcription factor AP-2-alpha